Type: synthetic organic, approved drug

Targets:
- ABCC5 [ABCC5] (inhibitor, inhibition; pKi 5.9; human; PMID 22380603)
- OATP1B3 [SLCO1B3] (inhibitor, inhibition, non-selective; pIC50 6.1; human; PMID 17496208)
- OATP2B1 [SLCO2B1] (inhibitor, inhibition, non-selective; human; PMID 17496208)
- phosphodiesterase 5A [PDE5A] (inhibitor, inhibition, selective; pIC50 8.4-9.0; human; PMID 10385692, 23137303)
- phosphodiesterase 6C [PDE6C] (inhibitor, inhibition; pIC50 7.4; human; PMID 23137303)

Ligand: sildenafil